Curated chemical-gene interactions, Comparative Toxicogenomics Database (part 1 of 2)
Organism: Rattus norvegicus

The compound results in increased expression of protein:
- G6pd, Pgd (PMID 1922005)

The compound binds to protein:
- Kcnab2 (PMID 19013139)

The compound results in increased reduction of protein:
- Txnrd1 (PMID 22694104)

Interactions in context:
- [Methyl Parathion co-treated with the compound] results in decreased activity of ACHE protein (PMID 11684353)
- AGT protein results in decreased abundance of the compound (PMID 38356441)
- Ellagic Acid inhibits the reaction [AGT protein results in decreased abundance of the compound] (PMID 38356441)
- Losartan inhibits the reaction [AGT protein results in decreased abundance of the compound] (PMID 38356441)
- the compound inhibits the reaction [Kainic Acid results in increased expression of AIF1 protein] (PMID 32057834)
- [AKR1B8 protein co-treated with the compound] affects the oxidation of 1-Butanol (PMID 18845131)
- [AKR1B8 protein co-treated with the compound] affects the oxidation of 1-hexanol (PMID 18845131)
- [AKR1B8 protein co-treated with the compound] affects the oxidation of 1-indanol (PMID 18845131)
- [AKR1B8 protein co-treated with the compound] affects the oxidation of 1-nonanol (PMID 18845131)
- [AKR1B8 protein co-treated with the compound] affects the oxidation of Benzyl Alcohol (PMID 18845131)
- [AKR1B8 protein co-treated with the compound] affects the oxidation of n-decyl alcohol (PMID 18845131)
- [AKR1B8 protein co-treated with the compound] affects the oxidation of Nicotinyl Alcohol (PMID 18845131)
- [AKR1B8 protein co-treated with the compound] affects the reduction of 16-ketoestrone (PMID 18845131)
- [AKR1B8 protein co-treated with the compound] affects the reduction of 1-phenyl-1,2-propanedione (PMID 18845131)
- [AKR1B8 protein co-treated with the compound] affects the reduction of 21-dehydrocortisol (PMID 18845131)
- [AKR1B8 protein co-treated with the compound] affects the reduction of 2,3-hexanedione (PMID 18845131)
- [AKR1B8 protein co-treated with the compound] affects the reduction of 2,3-pentanedione (PMID 18845131)
- [AKR1B8 protein co-treated with the compound] affects the reduction of 2,4-decadienal (PMID 18845131)
- [AKR1B8 protein co-treated with the compound] affects the reduction of 2,4-nonadienal (PMID 18845131)
- [AKR1B8 protein co-treated with the compound] affects the reduction of 2-hexenal (PMID 18845131)
- [AKR1B8 protein co-treated with the compound] affects the reduction of 2-nonenal (PMID 18845131)
- [AKR1B8 protein co-treated with the compound] affects the reduction of 3-deoxyglucosone (PMID 18845131)
- [AKR1B8 protein co-treated with the compound] affects the reduction of 4-hydroxy-2-nonenal (PMID 18845131)
- [AKR1B8 protein co-treated with the compound] affects the reduction of 4-nitrobenzaldehyde (PMID 18845131)
- [AKR1B8 protein co-treated with the compound] affects the reduction of Acrolein (PMID 18845131)
- [AKR1B8 protein co-treated with the compound] affects the reduction of benzaldehyde (PMID 18845131)
- [AKR1B8 protein co-treated with the compound] affects the reduction of butyraldehyde (PMID 18845131)
- [AKR1B8 protein co-treated with the compound] affects the reduction of Diacetyl (PMID 18845131)
- [AKR1B8 protein co-treated with the compound] affects the reduction of glycolaldehyde (PMID 18845131)
- [AKR1B8 protein co-treated with the compound] affects the reduction of Glyoxal (PMID 18845131)
- [AKR1B8 protein co-treated with the compound] affects the reduction of Isatin (PMID 18845131)
- [AKR1B8 protein co-treated with the compound] affects the reduction of Phenylglyoxal (PMID 18845131)
- [AKR1B8 protein co-treated with the compound] affects the reduction of Pyruvaldehyde (PMID 18845131)
- [AKR1C14 protein co-treated with the compound co-treated with quinone] results in increased reduction of and affects the activity of 4-hydroxyequilenin-o-quinone (PMID 21910479)
- [AKR1C14 protein co-treated with the compound co-treated with quinone] results in increased reduction of and affects the activity of 9,10-Dimethyl-1,2-benzanthracene (PMID 21910479)
- [AKR1C14 protein co-treated with the compound co-treated with quinone] results in increased reduction of and affects the activity of 9,10-phenanthrenequinone (PMID 21910479)
- [AKR1C14 protein co-treated with the compound co-treated with quinone] results in increased reduction of and affects the activity of benzo(a)pyrene-6,12-quinone (PMID 21910479)
- [AKR1C14 protein co-treated with the compound co-treated with quinone] results in increased reduction of and affects the activity of benzo(a)pyrene-7,8-dione (PMID 21910479)
- [AKR1C14 protein co-treated with the compound co-treated with quinone] results in increased reduction of and affects the activity of Chrysenes (PMID 21910479)
- [AKR1C14 protein co-treated with the compound co-treated with quinone] results in increased reduction of and affects the activity of Naphthalenes (PMID 21910479)
- [AKR1C14 protein co-treated with the compound] results in increased metabolism of and affects the activity of benzo(a)pyrene-7,8-dione (PMID 21910479)
- [[AKR1C14 protein co-treated with the compound] results in increased metabolism of and affects the activity of benzo(a)pyrene-7,8-dione] which results in increased abundance of quinone (PMID 21910479)
- the compound inhibits the reaction [Kainic Acid results in increased expression of ATG5 protein] (PMID 32057834)
- the compound inhibits the reaction [Kainic Acid results in increased expression of BECN1 protein] (PMID 32057834)
- CAT protein inhibits the reaction [[2-dichlorobenzene analog co-treated with the compound] results in decreased activity of CYP2D2 protein] (PMID 24713513)
- the compound inhibits the reaction [Kainic Acid results in increased expression of CTSB protein] (PMID 32057834)
- the compound inhibits the reaction [Kainic Acid results in increased expression of CTSD protein] (PMID 32057834)
- [2-dichlorobenzene analog co-treated with the compound] results in decreased activity of CYP1A1 protein (PMID 24713513)
- [CYP2A2 protein co-treated with the compound co-treated with Glutathione] results in increased glutathionylation of and results in increased activity of 7-methoxy-N-((6-(3-methylisothiazol-5-yl)-(1,2,4)triazolo(4,3-b)pyridazin-3-yl)methyl)-1,5-naphthyridin-4-amine (PMID 20825217)
- [Ethinyl Estradiol co-treated with the compound] results in decreased activity of CYP2B1 protein (PMID 11805216, 16485904)
- [2-dichlorobenzene analog co-treated with the compound] results in decreased activity of CYP2D2 protein (PMID 24713513)
- [2-dichlorobenzene analog co-treated with the compound] results in decreased activity of CYP2E1 protein (PMID 24713513)
- the compound promotes the reaction [Isoniazid results in decreased activity of CYP2E1 protein] (PMID 39047805)
- [CYP3A2 protein co-treated with the compound co-treated with Glutathione] results in increased glutathionylation of and results in increased activity of 7-methoxy-N-((6-(3-methylisothiazol-5-yl)-(1,2,4)triazolo(4,3-b)pyridazin-3-yl)methyl)-1,5-naphthyridin-4-amine (PMID 20825217)
- [CYP3A23-3A1 protein co-treated with the compound co-treated with Glutathione] results in increased glutathionylation of and results in increased activity of 7-methoxy-N-((6-(3-methylisothiazol-5-yl)-(1,2,4)triazolo(4,3-b)pyridazin-3-yl)methyl)-1,5-naphthyridin-4-amine (PMID 20825217)
- [2-dichlorobenzene analog co-treated with the compound] results in decreased activity of CYP3A62 protein (PMID 24713513)
- [FMO1 protein co-treated with the compound] results in increased metabolism of 4-fluoro-N-methylaniline (PMID 20369854)
- [[FMO1 protein co-treated with the compound] results in increased metabolism of 4-fluoro-N-methylaniline] which results in increased chemical synthesis of N-methyl-4-aminophenol (PMID 20369854)
- Methimazole inhibits the reaction [[[FMO1 protein co-treated with the compound] results in increased metabolism of 4-fluoro-N-methylaniline] which results in increased chemical synthesis of N-methyl-4-aminophenol] (PMID 20369854)
- the compound inhibits the reaction [Kainic Acid results in increased expression of GFAP protein] (PMID 32057834)
- Acetylcysteine inhibits the reaction [Arsenic Trioxide inhibits the reaction [GSR protein results in increased oxidation of the compound]] (PMID 24634002)
- Arsenic Trioxide inhibits the reaction [GSR protein results in increased oxidation of the compound] (PMID 24634002)
- GSR protein results in increased oxidation of the compound (PMID 24634002)
- Potassium Dichromate promotes the reaction [GSR protein results in increased oxidation of the compound] (PMID 19167472)
- HSD11B1 protein results in increased oxidation of the compound (PMID 26859423)
- HSD11B1 protein results in increased reduction of the compound (PMID 26859423)
- Ziram inhibits the reaction [HSD11B1 protein results in increased oxidation of the compound] (PMID 26859423)
- the compound analog inhibits the reaction [2,2-bis(4-hydroxyphenyl)-1,1,1-trichloroethane results in decreased activity of HSD17B3 protein] (PMID 20522127)
- the compound promotes the reaction [Ethylmaleimide results in decreased activity of IDH1 protein] (PMID 8486157)
- [TXN1 protein co-treated with INS1 protein] inhibits the reaction [[TXNRD1 protein co-treated with the compound] results in increased abundance of Superoxides] (PMID 20457604)
- [KCNAB2 protein co-treated with the compound] results in increased reduction of 1-palmitoyl-2-(5-oxovaleroyl)-sn-glycero-3-phosphorylcholine (PMID 21296056)
- [KCNAB2 protein co-treated with the compound] results in increased reduction of 1-palmitoyl-2-arachidonyl-3-phosphorylcholine metabolite (PMID 21296056)
- [KCNAB2 protein co-treated with the compound] results in increased reduction of 1-palmitoyl-2-(epoxycyclopentenone)-sn-glycero-3-phosphocholine (PMID 21296056)
- [KCNAB2 protein co-treated with the compound] results in increased reduction of 1-palmitoyl-2-(epoxyisoprostane-E2)-sn-glycero-3-phosphocholine (PMID 21296056)
- the compound inhibits the reaction [Kainic Acid results in increased expression of MAP1LC3B protein modified form] (PMID 32057834)
- the compound promotes the reaction [NQO1 protein results in increased reduction of Vitamin K 3] (PMID 27558805)
- the compound affects the reaction [POR protein affects the metabolism of Nitrofurantoin] (PMID 18206659)
- the compound promotes the reaction [POR protein results in increased reduction of Vitamin K 3] (PMID 27558805)
- Auranofin inhibits the reaction [[the compound co-treated with TXNRD1 protein] results in increased activity of PPIF protein] (PMID 26975474)
- [the compound co-treated with TXNRD1 protein] results in increased activity of PPIF protein (PMID 26975474)
- [PTGR1 protein co-treated with the compound] affects the reduction of 1-pentene-3-one (PMID 11524419)
- [PTGR1 protein co-treated with the compound] affects the reduction of 2,4-nonadienal (PMID 11524419)
- [PTGR1 protein co-treated with the compound] affects the reduction of 2-butenal (PMID 11524419)
- [PTGR1 protein co-treated with the compound] affects the reduction of (2E)-decenal (PMID 11524419)
- [PTGR1 protein co-treated with the compound] affects the reduction of 2-hexenal (PMID 11524419)
- [PTGR1 protein co-treated with the compound] affects the reduction of 2-nonenal (PMID 11524419)
- [PTGR1 protein co-treated with the compound] affects the reduction of 2-octenal (PMID 11524419)
- [PTGR1 protein co-treated with the compound] affects the reduction of 2-pentenal (PMID 11524419)
- [PTGR1 protein co-treated with the compound] affects the reduction of 3-buten-2-one (PMID 11524419)
- [PTGR1 protein co-treated with the compound] affects the reduction of 4-hydroxy-2-hexenal (PMID 11524419)
- [PTGR1 protein co-treated with the compound] affects the reduction of 4-hydroxy-2-nonenal (PMID 11524419)
- [PTGR1 protein co-treated with the compound] affects the reduction of Acrolein (PMID 11524419)
- [PTGR1 protein co-treated with the compound] affects the reduction of benzylideneacetone (PMID 11524419)
- [PTGR1 protein co-treated with the compound] affects the reduction of Chalcone (PMID 11524419)
- [PTGR1 protein co-treated with the compound] affects the reduction of cinnamaldehyde (PMID 11524419)
- [PTGR1 protein co-treated with the compound] results in increased reduction of and results in increased activity of acylfulvene (PMID 21939268)
- the compound inhibits the reaction [Kainic Acid results in decreased expression of SQSTM1 protein] (PMID 32057834)
- TDO2 protein affects the abundance of the compound (PMID 7306070)
- the compound inhibits the reaction [Kainic Acid results in decreased expression of TIGAR protein] (PMID 32057834)
- TIGAR protein results in increased abundance of the compound (PMID 33359019)
- Auranofin inhibits the reaction [[TXNRD1 protein co-treated with the compound] results in increased abundance of Superoxides] (PMID 20457604)
- Dinitrochlorobenzene promotes the reaction [[TXNRD1 protein co-treated with the compound] results in increased abundance of Superoxides] (PMID 20457604)
- Dithionitrobenzoic Acid inhibits the reaction [[TXNRD1 protein co-treated with the compound] results in increased abundance of Superoxides] (PMID 20457604)
- formic acid promotes the reaction [[TXNRD1 protein co-treated with the compound] results in increased abundance of Superoxides] (PMID 20457604)
- Glutathione inhibits the reaction [[Mitomycin co-treated with the compound] results in decreased activity of TXNRD1 protein] (PMID 22694104)
- manganese(III)-tetrakis(4-benzoic acid)porphyrin inhibits the reaction [[TXNRD1 protein co-treated with the compound] results in increased abundance of Superoxides] (PMID 20457604)
- [Mitomycin co-treated with the compound] results in decreased activity of TXNRD1 protein (PMID 22694104)
- the compound affects the reaction [Arsenic Trioxide results in decreased activity of TXNRD1 protein] (PMID 17640917)
- [the compound co-treated with Mechlorethamine] promotes the reaction [TXNRD1 protein binds to TXNRD1 protein] (PMID 24274902)
- [the compound co-treated with Mechlorethamine] results in decreased activity of and results in increased alkylation of TXNRD1 protein (PMID 24274902)
- Oxygen deficiency inhibits the reaction [[TXNRD1 protein co-treated with the compound] results in increased abundance of Superoxides] (PMID 20457604)
- Pentetic Acid promotes the reaction [[TXNRD1 protein co-treated with the compound] results in increased abundance of Superoxides] (PMID 20457604)
- [Sodium Selenite co-treated with the compound] inhibits the reaction [Mercuric Chloride results in decreased activity of TXNRD1 protein] (PMID 20810785)
- Sodium Selenite inhibits the reaction [[TXNRD1 protein co-treated with the compound] results in increased abundance of Superoxides] (PMID 20457604)
- [TXNRD1 protein co-treated with the compound] results in increased abundance of Superoxides (PMID 20457604)

Effects on cell and tissue processes:
- the compound inhibits the reaction [TIGAR protein affects the reaction [1-Methyl-4-phenylpyridinium results in decreased cellular metabolic process]], in PC12 Cells (PMID 33359019)
- the compound inhibits the reaction [Kainic Acid results in increased glutathione metabolic process], in Cerebral Cortex, Neurons, Cells, Cultured (PMID 32057834)
- the compound inhibits the reaction [[Kainic Acid results in increased glutathione metabolic process] which results in decreased abundance of Glutathione], in Cerebral Cortex, Neurons, Cells, Cultured (PMID 32057834)
- [ammonium 2,3,3,3-tetrafluoro-2-(heptafluoropropoxy)-propanoate affects heterocycle metabolic process] which results in increased abundance of the compound, in Liver (PMID 38583503)
- 1,10-phenanthroline promotes the reaction [[Flavin Mononucleotide co-treated with Sodium Chloride co-treated with Edetic Acid co-treated with ammonium ferrous sulfate co-treated with the compound metabolite co-treated with Enzymes and Coenzymes] results in increased lipid oxidation] (PMID 106178)
- 1,10-phenanthroline promotes the reaction [[[Flavin Mononucleotide co-treated with Sodium Chloride co-treated with Edetic Acid co-treated with ammonium ferrous sulfate co-treated with the compound metabolite co-treated with Enzymes and Coenzymes] results in increased lipid oxidation] which results in increased abundance of Malondialdehyde] (PMID 106178)
- 2,2'-Dipyridyl promotes the reaction [[Flavin Mononucleotide co-treated with Sodium Chloride co-treated with Edetic Acid co-treated with ammonium ferrous sulfate co-treated with the compound metabolite co-treated with Enzymes and Coenzymes] results in increased lipid oxidation] (PMID 106178)
- 2,2'-Dipyridyl promotes the reaction [[[Flavin Mononucleotide co-treated with Sodium Chloride co-treated with Edetic Acid co-treated with ammonium ferrous sulfate co-treated with the compound metabolite co-treated with Enzymes and Coenzymes] results in increased lipid oxidation] which results in increased abundance of Malondialdehyde] (PMID 106178)
- 4-aminophenol inhibits the reaction [[Flavin Mononucleotide co-treated with Sodium Chloride co-treated with Edetic Acid co-treated with ammonium ferrous sulfate co-treated with the compound metabolite co-treated with Enzymes and Coenzymes] results in increased lipid oxidation] (PMID 106178)
- 4-aminophenol inhibits the reaction [[[Flavin Mononucleotide co-treated with Sodium Chloride co-treated with Edetic Acid co-treated with ammonium ferrous sulfate co-treated with the compound metabolite co-treated with Enzymes and Coenzymes] results in increased lipid oxidation] which results in increased abundance of Malondialdehyde] (PMID 106178)
- alpha-Tocopherol inhibits the reaction [[Flavin Mononucleotide co-treated with Sodium Chloride co-treated with Edetic Acid co-treated with ammonium ferrous sulfate co-treated with the compound metabolite co-treated with Enzymes and Coenzymes] results in increased lipid oxidation] (PMID 106178)
- alpha-Tocopherol inhibits the reaction [[[Flavin Mononucleotide co-treated with Sodium Chloride co-treated with Edetic Acid co-treated with ammonium ferrous sulfate co-treated with the compound metabolite co-treated with Enzymes and Coenzymes] results in increased lipid oxidation] which results in increased abundance of Malondialdehyde] (PMID 106178)
- Aminopyrine inhibits the reaction [[Flavin Mononucleotide co-treated with Sodium Chloride co-treated with Edetic Acid co-treated with ammonium ferrous sulfate co-treated with the compound metabolite co-treated with Enzymes and Coenzymes] results in increased lipid oxidation] (PMID 106178)
- Aminopyrine inhibits the reaction [[[Flavin Mononucleotide co-treated with Sodium Chloride co-treated with Edetic Acid co-treated with ammonium ferrous sulfate co-treated with the compound metabolite co-treated with Enzymes and Coenzymes] results in increased lipid oxidation] which results in increased abundance of Malondialdehyde] (PMID 106178)
- aniline inhibits the reaction [[Flavin Mononucleotide co-treated with Sodium Chloride co-treated with Edetic Acid co-treated with ammonium ferrous sulfate co-treated with the compound metabolite co-treated with Enzymes and Coenzymes] results in increased lipid oxidation] (PMID 106178)
- aniline inhibits the reaction [[[Flavin Mononucleotide co-treated with Sodium Chloride co-treated with Edetic Acid co-treated with ammonium ferrous sulfate co-treated with the compound metabolite co-treated with Enzymes and Coenzymes] results in increased lipid oxidation] which results in increased abundance of Malondialdehyde] (PMID 106178)
- Benzphetamine inhibits the reaction [[Flavin Mononucleotide co-treated with Sodium Chloride co-treated with Edetic Acid co-treated with ammonium ferrous sulfate co-treated with the compound metabolite co-treated with Enzymes and Coenzymes] results in increased lipid oxidation] (PMID 106178)
- Benzphetamine inhibits the reaction [[[Flavin Mononucleotide co-treated with Sodium Chloride co-treated with Edetic Acid co-treated with ammonium ferrous sulfate co-treated with the compound metabolite co-treated with Enzymes and Coenzymes] results in increased lipid oxidation] which results in increased abundance of Malondialdehyde] (PMID 106178)
- Cadmium Chloride inhibits the reaction [[Flavin Mononucleotide co-treated with Sodium Chloride co-treated with Edetic Acid co-treated with ammonium ferrous sulfate co-treated with the compound metabolite co-treated with Enzymes and Coenzymes] results in increased lipid oxidation] (PMID 106178)
- Cadmium Chloride inhibits the reaction [[[Flavin Mononucleotide co-treated with Sodium Chloride co-treated with Edetic Acid co-treated with ammonium ferrous sulfate co-treated with the compound metabolite co-treated with Enzymes and Coenzymes] results in increased lipid oxidation] which results in increased abundance of Malondialdehyde] (PMID 106178)
- Calcium Chloride inhibits the reaction [[Flavin Mononucleotide co-treated with Sodium Chloride co-treated with Edetic Acid co-treated with ammonium ferrous sulfate co-treated with the compound metabolite co-treated with Enzymes and Coenzymes] results in increased lipid oxidation] (PMID 106178)
- Calcium Chloride inhibits the reaction [[[Flavin Mononucleotide co-treated with Sodium Chloride co-treated with Edetic Acid co-treated with ammonium ferrous sulfate co-treated with the compound metabolite co-treated with Enzymes and Coenzymes] results in increased lipid oxidation] which results in increased abundance of Malondialdehyde] (PMID 106178)
- calomel inhibits the reaction [[Flavin Mononucleotide co-treated with Sodium Chloride co-treated with Edetic Acid co-treated with ammonium ferrous sulfate co-treated with the compound metabolite co-treated with Enzymes and Coenzymes] results in increased lipid oxidation] (PMID 106178)
- calomel inhibits the reaction [[[Flavin Mononucleotide co-treated with Sodium Chloride co-treated with Edetic Acid co-treated with ammonium ferrous sulfate co-treated with the compound metabolite co-treated with Enzymes and Coenzymes] results in increased lipid oxidation] which results in increased abundance of Malondialdehyde] (PMID 106178)
- Catechin inhibits the reaction [[the compound co-treated with adenosine diphosphate-ferric chelate] results in increased lipid oxidation], in Microsomes, Liver (PMID 12738181)
- Catechin inhibits the reaction [[[the compound co-treated with adenosine diphosphate-ferric chelate] results in increased lipid oxidation] which results in increased abundance of Thiobarbituric Acid Reactive Substances], in Microsomes, Liver (PMID 12738181)
- catechol inhibits the reaction [[Flavin Mononucleotide co-treated with Sodium Chloride co-treated with Edetic Acid co-treated with ammonium ferrous sulfate co-treated with the compound metabolite co-treated with Enzymes and Coenzymes] results in increased lipid oxidation] (PMID 106178)
- catechol inhibits the reaction [[[Flavin Mononucleotide co-treated with Sodium Chloride co-treated with Edetic Acid co-treated with ammonium ferrous sulfate co-treated with the compound metabolite co-treated with Enzymes and Coenzymes] results in increased lipid oxidation] which results in increased abundance of Malondialdehyde] (PMID 106178)
- cobaltous chloride inhibits the reaction [[Flavin Mononucleotide co-treated with Sodium Chloride co-treated with Edetic Acid co-treated with ammonium ferrous sulfate co-treated with the compound metabolite co-treated with Enzymes and Coenzymes] results in increased lipid oxidation] (PMID 106178)
- cobaltous chloride inhibits the reaction [[[Flavin Mononucleotide co-treated with Sodium Chloride co-treated with Edetic Acid co-treated with ammonium ferrous sulfate co-treated with the compound metabolite co-treated with Enzymes and Coenzymes] results in increased lipid oxidation] which results in increased abundance of Malondialdehyde] (PMID 106178)
- cupric chloride inhibits the reaction [[Flavin Mononucleotide co-treated with Sodium Chloride co-treated with Edetic Acid co-treated with ammonium ferrous sulfate co-treated with the compound metabolite co-treated with Enzymes and Coenzymes] results in increased lipid oxidation] (PMID 106178)
- cupric chloride inhibits the reaction [[[Flavin Mononucleotide co-treated with Sodium Chloride co-treated with Edetic Acid co-treated with ammonium ferrous sulfate co-treated with the compound metabolite co-treated with Enzymes and Coenzymes] results in increased lipid oxidation] which results in increased abundance of Malondialdehyde] (PMID 106178)
- Dithiothreitol inhibits the reaction [[Flavin Mononucleotide co-treated with Sodium Chloride co-treated with Edetic Acid co-treated with ammonium ferrous sulfate co-treated with the compound metabolite co-treated with Enzymes and Coenzymes] results in increased lipid oxidation] (PMID 106178)
- Dithiothreitol inhibits the reaction [[[Flavin Mononucleotide co-treated with Sodium Chloride co-treated with Edetic Acid co-treated with ammonium ferrous sulfate co-treated with the compound metabolite co-treated with Enzymes and Coenzymes] results in increased lipid oxidation] which results in increased abundance of Malondialdehyde] (PMID 106178)
- [Flavin Mononucleotide co-treated with Sodium Chloride co-treated with Edetic Acid co-treated with ammonium ferrous sulfate co-treated with the compound metabolite co-treated with Enzymes and Coenzymes] results in increased lipid oxidation (PMID 106178)
- [[Flavin Mononucleotide co-treated with Sodium Chloride co-treated with Edetic Acid co-treated with ammonium ferrous sulfate co-treated with the compound metabolite co-treated with Enzymes and Coenzymes] results in increased lipid oxidation] which results in increased abundance of Malondialdehyde (PMID 106178)
- Imipramine inhibits the reaction [[Flavin Mononucleotide co-treated with Sodium Chloride co-treated with Edetic Acid co-treated with ammonium ferrous sulfate co-treated with the compound metabolite co-treated with Enzymes and Coenzymes] results in increased lipid oxidation] (PMID 106178)
- Imipramine inhibits the reaction [[[Flavin Mononucleotide co-treated with Sodium Chloride co-treated with Edetic Acid co-treated with ammonium ferrous sulfate co-treated with the compound metabolite co-treated with Enzymes and Coenzymes] results in increased lipid oxidation] which results in increased abundance of Malondialdehyde] (PMID 106178)
- Luteolin inhibits the reaction [[the compound co-treated with adenosine diphosphate-ferric chelate] results in increased lipid oxidation], in Microsomes, Liver (PMID 12738181)
- Luteolin inhibits the reaction [[[the compound co-treated with adenosine diphosphate-ferric chelate] results in increased lipid oxidation] which results in increased abundance of Thiobarbituric Acid Reactive Substances], in Microsomes, Liver (PMID 12738181)

Compound: NADP (MeSH D009249)
